Central Metabolism in Thermotoga maritima MSB8
Subsystem of Published model T_Maritima, a genome-scale metabolic model of Thermotoga maritima MSB8. It holds 2 reactions and 5 genes.
The model file names no subsystems; reactions are grouped by the subsystem or pathway that their identifiers have in BiGG, VMH, KEGG or MetaCyc, so a group may be only a fragment of its pathway.

1. pyruvate synthase (POR)
   Coenzyme A + ferredoxin (oxidized form 4:2) + Pyruvate <-> Acetyl-CoA + CO2 + ferredoxin (reduced form 4:2) + H+  (cytoplasm)
   Genes: TM_0015 and TM_0016 and TM_0017 and TM_0018

2. Pyruvate,phosphate dikinase. (PPDK), EC 2.7.9.1
   ATP + Phosphate + Pyruvate -> AMP + H+ + Phosphoenolpyruvate + Diphosphate  (cytoplasm)
   Genes: TM_0272